Ortholog: methylecgonone reductase
KEGG ortholog K19651
Symbol: MecgoR
EC: 1.1.1.334

## Reactions catalysed
  Ecgonine methyl ester + NADP+ <=> Ecgonone methyl ester + NADPH + H+ (R10114)

## Pathways
  Tropane, piperidine and pyridine alkaloid biosynthesis (map00960)
  Metabolic pathways (map01100)
  Biosynthesis of secondary metabolites (map01110)

## Functional classification
  Enzymes > 1. Oxidoreductases > 1.1  Acting on the CH-OH group of donors > 1.1.1  With NAD+ or NADP+ as acceptor > 1.1.1.334  methylecgonone reductase

## References
  Jirschitzka J et al. Plant tropane alkaloid biosynthesis evolved independently in the Solanaceae and Erythroxylaceae. Proc Natl Acad Sci U S A 109:10304-9 (2012) doi:10.1073/pnas.1200473109
